monorden
Rattus norvegicus, Comparative Toxicogenomics Database, MeSH C035359

Interactions in context:
- monorden inhibits the reaction [cobaltous chloride results in increased expression of and affects the localization of GJA1 protein] (PMID 29155206)
- [monorden co-treated with cobaltous chloride] results in increased expression of HIF1A protein (PMID 29155206)
- monorden inhibits the reaction [IL1B protein results in decreased expression of VLDLR protein] (PMID 15808840)
- monorden inhibits the reaction [Lipopolysaccharides results in increased expression of NOS2 protein] (PMID 15583003)
- monorden promotes the reaction [Adenosine Triphosphate results in increased activity of P2RX1] (PMID 11930156)

Effects on cell and tissue processes:
- monorden promotes the reaction [cobaltous chloride results in increased cellular calcium ion homeostasis], in Myocytes, Cardiac, Cell Line (PMID 29155206)
- monorden promotes the reaction [cobaltous chloride affects regulation of mitochondrial membrane potential], in Myocytes, Cardiac, Cell Line (PMID 29155206)
- monorden inhibits the reaction [cobaltous chloride results in increased release of cytochrome c from mitochondria], in Myocytes, Cardiac, Cell Line (PMID 29155206)
- [monorden co-treated with cobaltous chloride] results in increased superoxide anion generation, in Myocytes, Cardiac, Cell Line, Mitochondria (PMID 29155206)
